Protein checkpoints triggered by the neoschaftoside from A
Decoding the molecular mechanism via systems biology-based insights into neoschaftoside from Ailanthus altissima targeting lung cancer. Sachin Gudasi, et al. Sci Rep. 2026;16(NA). PMC12835012, F17

Protein checkpoints triggered by the neoschaftoside from A. altissima in pathways of cancer

Candidate Homo sapiens genes, from OCR of the figure and alias matching: HGF, HRG, GAS6, TGFA, EGF, AXL, GRB2, PIK3CA, SRC, STAT3, PTEN, MTOR, BAD
